Organisms with evidence: Actinoalloteichus caeruleus, Escherichia coli str. K-12 substr. MG1655
Source: MetaCyc
The source copy stores no step order; order and directions below are inferred from shared metabolites.

Reactions in order:
1. prephenate + NAD+ => 3-(4-hydroxyphenyl)pyruvate + CO2 + NADH (EC 1.3.1.12)
   enzyme: prephenate dehydrogenase [Actinoalloteichus caeruleus], encoded by novF (Q9L9G2)
   enzyme: prephenate dehydrogenase [Escherichia coli], encoded by tyrA (b2600); inhibited by L-tyrosine (competitive); located in cytosol
2. prenyl diphosphate + 3-(4-hydroxyphenyl)pyruvate => diphosphate + 3-dimethylallyl-4-hydroxyphenylpyruvate (EC 2.5.1.111)
   enzyme: 4-hydroxyphenylpyruvate dimethylallyl transferase [Actinoalloteichus caeruleus], encoded by novQ (Q9L9F1); activated by Mg2+
3. 3-dimethylallyl-4-hydroxyphenylpyruvate + oxygen => 3-dimethylallyl-4-hydroxymandelate + CO2 (EC 1.13.11.83)
   enzyme: 3-dimethylallyl-4-hydroxyphenylpyruvate oxygenase [Actinoalloteichus caeruleus], encoded by novR (Q9L9F0); cofactors: Fe2+
4. 3-dimethylallyl-4-hydroxymandelate + oxygen => 3-dimethylallyl-4-hydroxybenzoate + CO2 + H2O (EC 1.13.12.23)
   enzyme: 3-dimethylallyl-4-hydroxymandelate oxygenase [Actinoalloteichus caeruleus], encoded by novR (Q9L9F0); cofactors: Fe2+

Genes (4): novF, tyrA, novQ, novR

This is the pathway 4-hydroxy-3-prenylbenzoate biosynthesis

Identifier: PWY-7303
Synonyms: 4-hydroxy-3-prenylbenzoate biosynthesis,3-dimethylallyl-4-hydroxybenzoate biosynthesis
Pathway class: Aromatic Compound Biosynthesis
Part of: superpathway of novobiocin biosynthesis
Expected taxonomic range: Actinobacteria
